# OR1E1
Organism: Homo sapiens
Protein name: Olfactory receptor 1E1

Ligands in cell-cell communication lists:
COL2A1 (Collagen alpha-1(II) chain): listed by LRdb, OmniPath ligrecextra, Ramilowski 2015, iTALK; putative